Organism: Homo sapiens

Regulation collected from pathway and interaction resources:
AR (Androgen receptor) regulates transcription of [this gene product] [HTRIdb; PMID 20610535]
Binding partners, no direction known: AP4B1 [HINT, HPRD, Lit-BM-17; PMID 11409905, 26496610, 32073997, 33961781, 10436028]; AP4S1 [HINT, Lit-BM-17; PMID 10436028, 26496610, 33961781]; ARF1 [HPRD, Lit-BM-17; PMID 11707398]; TEPSIN [HINT, IntAct; PMID 26496610, 32073997, 33961781]

Intercellular roles and location: intracellular

Target: AP4E1
Identifier: Q9UPM8
Protein name: AP-4 complex subunit epsilon-1